Disease: FRA12A mental retardation
KEGG disease H01306
Category: Mental and behavioural disorder

FRA12A mental retardation is a rare form of mental retardation caused by expansion of CGG repeat. This repeat is in the 5' untranslated region of the gene DIP2B. It has been suggested that deficiency of DIP2B, a brain-expressed gene, may mediate the neurocognitive problems associated with FRA12A.

Genes:
DIP2B (disco interacting protein 2 homolog B)

Classification:
Human diseases in ICD-11 classification > 06 Mental, behavioural or neurodevelopmental disorders > Neurodevelopmental disorders > 6A00  Disorders of intellectual development

Cross-references:
ICD-11: 6A00
MeSH: C566980
OMIM: 136630

References:
Winnepenninckx B et al. CGG-repeat expansion in the DIP2B gene is associated with the fragile site FRA12A on chromosome 12q13.1. Am J Hum Genet 80:221-31 (2007) doi:10.1086/510800
Kumari D and Usdin K. Chromatin remodeling in the noncoding repeat expansion diseases. J Biol Chem 284:7413-7 (2009) doi:10.1074/jbc.R800026200
